Organism: Homo sapiens

Regulation collected from pathway and interaction resources:
1. ABL1 (Tyrosine-protein kinase ABL1) acts on [this gene product] [PhosphoSite, REACH, Sparser, iPTMnet; PMID 24378532]
2. SRC (Proto-oncogene tyrosine-protein kinase Src) activates [this gene product] [PhosphoSite, RLIMS-P, SIGNOR, Sparser, iPTMnet; PMID 24378532]
3. AR (Androgen receptor) regulates transcription of [this gene product] [HTRIdb; PMID 20610535]
4. NR1I2 (Nuclear receptor subfamily 1 group I member 2) induces transcription of [this gene product] [HTRI, HTRIdb, DoRothEA confidence D; PMID 19129222]
5. Phosphorylation at Tyr489 by SRC [PhosphoSite, RLIMS-P, SIGNOR, Sparser; PMID 24378532]; ABL1 [PhosphoSite, REACH, Sparser; PMID 24378532]
6. Binding partners, no direction known: APP [HINT, InnateDB; PMID 21244100, 21832049]; CDC42 [BioGRID, HPRD; PMID 11839748]

Intercellular roles and location: intracellular

Target: PLEKHG2
Identifier: Q9H7P9
Protein name: Pleckstrin homology domain-containing family G member 2